Reaction: tert-butyl alcohol,NADPH:oxygen oxidoreductase
KEGG reaction R11447

Equation
tert-Butyl alcohol + NADPH + H+ + Oxygen <=> 2-Methylpropane-1,2-diol + NADP+ + H2O

Compounds
* H2O (C00001, H2O)
* NADPH (C00005, C21H30N7O17P3)
* NADP+ (C00006, C21H29N7O17P3)
* Oxygen (C00007, O2)
* H+ (C00080, H)
* 2-Methylpropane-1,2-diol (C21290, C4H10O2)
* tert-Butyl alcohol (C21389, C4H10O)

Substrate-product pairs
* 2-Methylpropane-1,2-diol / tert-Butyl alcohol (RC01693)

Enzymes
* tert-butyl alcohol monooxygenase (EC 1.14.13.229)

Cross-references
* RHEA: 50015
